MNXR156816: Exchange of Heptadecanoyl Thanolamide (C17:0)

Reaction: Margaroyl-EA [side 1] = Margaroyl-EA [side 2]
Mass and charge balanced. Transport between compartments.
Compounds:
- Margaroyl-EA (MNXM61170; chebi:165587), C19H39NO2, charge 0, SMILES CCCCCCCCCCCCCCCCC(=O)NCCO

The same reaction in each source database:
- BiGG EX_hepdeceth_e (Exchange of Heptadecanoyl Thanolamide (C17:0)): Heptadecanoyl Thanolamide (C17:0) [model boundary] = Heptadecanoyl Thanolamide (C17:0) [extracellular]
